7-cyano-7-deazaguanine biosynthesis in Methanospirillum hungatei JF-1 (strain ATCC 27890 / DSM 864 / NBRC 100397 / JF-1)

Class: Purine metabolism

Member: 7-cyano-7-deazaguanine synthase, gene queC (Mhun_2833), UniProt Q2FS65, EC 6.3.4.20
  7-carboxy-7-carbaguanine + NH4(+) + 2 ATP => 7-cyano-7-carbaguanine + 2 AMP + 2 diphosphate + 2 H(+) [RHEA:27982]
  7-carboxy-7-carbaguanine + ATP + H(+) => 7-carboxyadenylyl-7-carbaguanine + diphosphate [RHEA:85175]
  7-carboxyadenylyl-7-carbaguanine + NH4(+) => 7-amido-7-carbaguanine + AMP + 2 H(+) [RHEA:85179]
  7-amido-7-carbaguanine + ATP => 7-iminomethyladenylyl-7-carbaguanine + diphosphate [RHEA:85183]
  7-iminomethyladenylyl-7-carbaguanine => 7-cyano-7-carbaguanine + AMP + H(+) [RHEA:85187]
  Cofactors: Zn(2+)
  Evidence for the pathway: by sequence model
Member: 7-carboxy-7-deazaguanine synthase, gene queE (Mhun_2832), UniProt Q2FS67, EC 4.3.99.3
  6-carboxy-5,6,7,8-tetrahydropterin + H(+) = 7-carboxy-7-carbaguanine + NH4(+) [RHEA:27974]
  Cofactors: [4Fe-4S] cluster, S-adenosyl-L-methionine, Mg(2+)
  Function: Catalyzes the complex heterocyclic radical-mediated conversion of 6-carboxy-5,6,7,8-tetrahydropterin (CPH4) to 7-carboxy-7-deazaguanine (CDG), a step common to the biosynthetic pathways of all 7-deazapurine-containing compounds.
  Evidence for the pathway: by sequence model
